Map3k5 (mitogen-activated protein kinase kinase kinase 5)
Mus musculus, PhosphoSitePlus regulatory sites

Protein type: EC 2.7.11.25; KINASE; Kinase, protein; Protein kinase, STE; Protein kinase, Ser/Thr (non-receptor)
UniProt: O35099

Modified sites with a known effect (5):
- T845 phosphorylation: GINPCTEtFTGTLQY | domain Pkinase | function: molecular association, regulation; enzymatic activity, induced | process: apoptosis, induced; transcription, induced | protein binding: MKK3 (induced) | note: AP-1 transcriptional activity | PMID 17210579; 18948261
- S973 phosphorylation: NEYLRSIsLPVPVLV | function: enzymatic activity, inhibited; phosphorylation | process: apoptosis, induced; transcription, altered | note: inhibits JNK phosphorylation | PMID 19920149; 36418313
- S993 phosphorylation: SSEYGSVsPDTELKA | function: enzymatic activity, induced | PMID 33108364
- S1036 phosphorylation: DENFEDHsAPPSPEE | function: enzymatic activity, inhibited; phosphorylation | note: inhibits p38 phosphorylation | PMID 35438255
- S1040 phosphorylation: EDHSAPPsPEEKDSG | function: enzymatic activity, inhibited; phosphorylation | note: inhibits p38 phosphorylation | PMID 35438255
